MNXR187027: reaction in the MetaNetX namespace

Reaction: fumiquinazoline F + 3 Reduced flavin + 2 O2 = Fumiquinazoline F-indoline-2',3'-diol + 3 Flavin + 2 H2O
Not balanced or not checked.
Compounds:
- fumiquinazoline F (MNXM1100870; chebi:64550), C21H18N4O2, charge 0, SMILES C[C@@H]1NC(=O)[C@@H](CC2=CNC3=CC=CC=C23)N2C(=O)C3=CC=CC=C3N=C12
- Reduced flavin (MNXM728242; seedM:cpd21035), C12H11N4O2*, charge 0, SMILES [*]N1C2=CC(C)=C(C)C=C2NC2C(=O)NC(=O)N=C21
- O2 (MNXM735438; chebi:15379), O2, charge 0, SMILES O=O
- Fumiquinazoline F-indoline-2',3'-diol (MNXM148241; keggC:C22146), C21H20N4O4, charge 0, SMILES C[C@@H]1NC(=O)[C@@H](C[C@]2(O)C3=C(C=CC=C3)NC2O)N2C(=O)C3=CC=CC=C3N=C12
- Flavin (MNXM729101; seedM:cpd11630), C12H9N4O2*, charge 0, SMILES [*]N1C2=CC(C)=C(C)C=C2N=C2C(=O)NC(=O)N=C21
- H2O (WATER; mnx:WATER), H2O, charge 0, SMILES [H]O[H]

The same reaction in each source database:
- ModelSEED rxn46708: 2 O2 + 3 Reduced flavin + FQF = 2 H2O + 3 H+ + 3 Flavin + FQF-indoline-2',3'-diol
